A drug

[Properties]
  Formula: C6444H10004N1700O2028S52
  Exact mass: 145315.7420
  Mol weight: 145406.04
  Type: Peptide Monoclonal antibody
  Sequence: (Heavy chain) QVQLVQSGAE VKKPGASVKI SCKASGYSFT AYYIHWVKQA PGQGLEWIGY ISSYNGATNY NQKFKGRVTF TTDTSTSTAY MELRSLRSDD TAVYYCARDY DYDVGMDYWG QGTLVTVSSA STKGPSVFPL APCSRSTSES TAALGCLVKD YFPEPVTVSW NSGALTSGVH TFPAVLQSSG LYSLSSVVTV PSSNFGTQTY TCNVDHKPSN TKVDKTVERK CCVECPPCPA PPVAGPSVFL FPPKPKDTLM ISRTPEVTCV VVDVSHEDPE VQFNWYVDGV EVHNAKTKPR EEQFNSTFRV VSVLTVVHQD WLNGKEYKCK VSNKGLPAPI EKTISKTKGQ PREPQVYTLP PSREEMTKNQ VSLTCLVKGF YPSDIAVEWE SNGQPENNYK TTPPMLDSDG SFFLYSKLTV DKSRWQQGNV FSCSVMHEAL HNHYTQKSLS LSPG (Light chain) DIVMTQSPDS LAVSLGERAT ISCRASESVD NYGISFMKWF QQKPGQPPKL LIYAASNQGS GVPDRFSGSG SGTDFTLTIS SLQAEDVAVY YCQQSKEVPW TFGGGTKVEI KRTVAAPSVF IFPPSDEQLK SGTASVVCLL NNFYPREAKV QWKVDNALQS GNSQESVTEQ DSKDSTYSLS STLTLSKADY EKHKVYACEV THQGLSSPVT KSFNRGEC (Disulfide bridge: H22-H96, H133-L218, H146-H202, H221-H'221, H222-H'222, H225-H'225, H228-H'228, H259-H319, H365-H423, H'22-H'96, H'133-L'218, H'146-H'202, H'259-H'319, H'365-H'423, L23-L92, L138-L198, L'23-L'92, L'138-L'198)

[Efficacy]
  Antineoplastic, Anti-delta-like 4 (DLL4) antibody

[Targets]
  DLL4

Name of this drug: Demcizumab (USAN/INN)
KEGG drug D10353

[Classification]
  Target-based classification of drugs > Not elsewhere classified > Environmental information processing > Notch signaling > DLL4

[Cross-references]
  CAS: 1243262-17-0
  PubChem: 172232446
